Automatic matches of the figure's words to Homo sapiens gene names (unchecked): NEDD1, CEP192, PCM1

Caption: Centrosome aberration-associated molecular pathways in cellular senescence. Oxidative stress and several stress-associated regulators activate p53 via phosphorylation (forming phosphorylated p53, P-p53) to stimulate the translocation of p53 to centrosomes or promote its degradation. Phosphorylation of centrosomal p53 subsequently triggers the activation of proteins that modulate the onset of senescence. In addition, dissociation of pericentrin or PCM-1 induces permanent exit from the cell cycle that is accompanied by an increase in the expression of cellular β-galactosidase, a hallmark of cellular senescence. Similarly, disruption of other PCM components, such as Cep192 (which recruits NEDD1 to the PCM) and NEDD1 (which recruits γ-tubulin to the PCM), leads to centrosome fragmentation and premature entry into the senescence pathway. The scissors indicate that p53 cannot translocate into centrosomes
Paper: Centrosome dysfunction: a link between senescence and tumor immunity. Qi Wu, et al. Signal Transduct Target Ther. 2020;5:107. PMC7327052, F2
Pathway figure: Centrosome aberration-associated molecular pathways in cellular senescence
